3-deoxy-manno-octulosonate-8-phosphatase
Rhea reaction RHEA:11500

Enzyme classification: EC 3.1.3.45, 3-deoxy-manno-octulosonate-8-phosphatase
Equation: 3-deoxy-alpha-D-manno-2-octulosonate-8-phosphate + H2O = 3-deoxy-alpha-D-manno-oct-2-ulosonate + phosphate
Left side:
- 3-deoxy-alpha-D-manno-2-octulosonate-8-phosphate [3-deoxy-α-D-manno-2-octulosonate-8-phosphate(3−)]: CHEBI:85985; formula C8H12O11P, charge -3; SMILES O=C([O-])[C@@]1(O)C[C@@H](O)[C@@H](O)[C@@H]([C@H](O)COP(=O)([O-])[O-])O1
- H2O [water]: CHEBI:15377; formula H2O, charge 0; SMILES O
Right side:
- 3-deoxy-alpha-D-manno-oct-2-ulosonate [3-deoxy-α-D-manno-oct-2-ulosonate]: CHEBI:85986; formula C8H13O8, charge -1; SMILES O=C([O-])[C@@]1(O)C[C@@H](O)[C@@H](O)[C@@H]([C@H](O)CO)O1
- phosphate [hydrogenphosphate]: CHEBI:43474; formula HO4P, charge -2; SMILES O=P([O-])([O-])O
Reaction SMILES (left to right): [H][C@]1([C@H](O)COP(=O)([O-])[O-])O[C@@](O)(C(=O)[O-])C[C@@H](O)[C@H]1O.[H]O[H]>>[H][C@]1([C@H](O)CO)O[C@@](O)(C(=O)[O-])C[C@@H](O)[C@H]1O.O=P([O-])([O-])O
Status: approved, chemically balanced.
Gene Ontology function: GO:0019143 3-deoxy-manno-octulosonate-8-phosphatase activity
Cross-references: EcoCyc KDO-8PPHOSPHAT-RXN; MetaCyc KDO-8PPHOSPHAT-RXN; KEGG R03350

Enzymes curated in Swiss-Prot (9 proteins, 9 organisms):
- Escherichia coli (strain B / BL21-DE3): kdsC, 3-deoxy-D-manno-octulosonate 8-phosphate phosphatase KdsC (A0A140N5J7; experimental; PMID:12639950)
- Escherichia coli O6:H1 (strain CFT073 / ATCC 700928 / UPEC): kdsC, 3-deoxy-D-manno-octulosonate 8-phosphate phosphatase KdsC (P67653; experimental; PMID:19726684)
- Haemophilus influenzae (strain ATCC 51907 / DSM 11121 / KW20 / Rd): HI_1679, 3-deoxy-D-manno-octulosonate 8-phosphate phosphatase KdsC (P45314; experimental; PMID:12639950)
- Salmonella typhi: kdsC, 3-deoxy-D-manno-octulosonate 8-phosphate phosphatase KdsC (Q8Z3G5; experimental; PMID:25848029)
- Escherichia coli (strain K12): kdsC, 3-deoxy-D-manno-octulosonate 8-phosphate phosphatase KdsC (P0ABZ4; by similarity)
- Escherichia coli O157:H7: kdsC, 3-deoxy-D-manno-octulosonate 8-phosphate phosphatase KdsC (P0ABZ5; by similarity)
- Salmonella typhimurium (strain LT2 / SGSC1412 / ATCC 700720): kdsC, 3-deoxy-D-manno-octulosonate 8-phosphate phosphatase KdsC (Q8ZLS0; by similarity)
- Shigella flexneri: kdsC, 3-deoxy-D-manno-octulosonate 8-phosphate phosphatase KdsC (P67654; by similarity)
- Yersinia pestis: kdsC, 3-deoxy-D-manno-octulosonate 8-phosphate phosphatase KdsC (Q8ZB47; by similarity)

Literature: PMID:14625588, PMID:6246070, PMID:12639950, PMID:25664734
